Pathway figure: Metabolic fate of dietary fructose carbons
Paper: Fructose metabolism in humans – what isotopic tracer studies tell us. Sam Z Sun, et al. Nutr Metab (Lond). 2012;9:89-89. PMC3533803, F3

Caption: Metabolic fate of dietary fructose carbons. The data are obtained within study periods less than or equal to 6 hours. After 50–150 gm fructose ingestion, the peak of fructose concentration in plasma would be between 3–11 mg/dL. The percent data above arrow lines or under box are the estimated amounts of ingested fructose doses via the pathway, and the question mark represents that the data remain to be further confirmed. The dash-line represents presumably minor pathways.
